Lochnerinine
KEGG compound C11812

[Properties]
  Formula: C22H26N2O4
  Exact mass: 382.1893
  Mol weight: 382.45

[Reactions]
  Tabersonine <=> Lochnerinine (R05886)

[Pathways]
  Indole alkaloid biosynthesis (map00901)

[Classification]
  Phytochemical compounds > Alkaloids > Alkaloids derived from tryptophan and anthranilic acid > Indole alkaloids

[Cross-references]
  PubChem: 13976
  KNApSAcK: C00024458
  NIKKAJI: J492.789C
